Left side:
- D-aspartate [D-aspartate(1−)] (outside): CHEBI:29990; formula C4H6NO4, charge -1; SMILES [NH3+][C@H](CC(=O)[O-])C(=O)[O-]
- K(+) [potassium(1+)] (inside): CHEBI:29103; formula K, charge 1; SMILES [K+]
- H(+) [hydron] (outside): CHEBI:15378; formula H, charge 1; SMILES [H+]
- 3 x Na(+) [sodium(1+)] (outside): CHEBI:29101; formula Na, charge 1; SMILES [Na+]
Right side:
- D-aspartate [D-aspartate(1−)] (inside): CHEBI:29990; formula C4H6NO4, charge -1; SMILES [NH3+][C@H](CC(=O)[O-])C(=O)[O-]
- K(+) [potassium(1+)] (outside): CHEBI:29103; formula K, charge 1; SMILES [K+]
- H(+) [hydron] (inside): CHEBI:15378; formula H, charge 1; SMILES [H+]
- 3 x Na(+) [sodium(1+)] (inside): CHEBI:29101; formula Na, charge 1; SMILES [Na+]
Reaction SMILES (left to right): [NH3+][C@H](CC(=O)[O-])C(=O)[O-].[K+].[Na+].[Na+].[Na+].[H+]>>[NH3+][C@H](CC(=O)[O-])C(=O)[O-].[K+].[Na+].[Na+].[Na+].[H+]
Status: approved, transport across a membrane, chemically balanced.

Enzymes curated in Swiss-Prot (19 proteins, 7 organisms):
- Homo sapiens (Human): SLC1A7, Excitatory amino acid transporter 5 (O00341; experimental; PMID:9108121); SLC1A3, Excitatory amino acid transporter 1 (P43003; experimental; PMID:7521911); SLC1A2, Excitatory amino acid transporter 2 (P43004; experimental; PMID:7521911); SLC1A1, Excitatory amino acid transporter 3 (P43005; experimental; PMID:7521911); SLC1A6, Excitatory amino acid transporter 4 (P48664; curator inference; PMID:7791878)
- Ambystoma tigrinum (Eastern tiger salamander): SLC1A3, Excitatory amino acid transporter 1 (O57321; by similarity)
- Bos taurus (Bovine): SLC1A3, Excitatory amino acid transporter 1 (P46411; by similarity); SLC1A1, Excitatory amino acid transporter 3 (Q95135; by similarity)
- Canis lupus familiaris (Dog) (Canis familiaris): SLC1A6, Excitatory amino acid transporter 4 (Q9N1R2; by similarity)
- Mus musculus (Mouse): Slc1a6, Excitatory amino acid transporter 4 (O35544; by similarity); Slc1a2, Excitatory amino acid transporter 2 (P43006; by similarity); Slc1a1, Excitatory amino acid transporter 3 (P51906; by similarity); Slc1a3, Excitatory amino acid transporter 1 (P56564; by similarity); Slc1a7, Excitatory amino acid transporter 5 (Q8JZR4; by similarity)
- Oryctolagus cuniculus (Rabbit): SLC1A1, Excitatory amino acid transporter 3 (P31597; by similarity)
- Rattus norvegicus (Rat): Slc1a6, Excitatory amino acid transporter 4 (O35921; by similarity); Slc1a3, Excitatory amino acid transporter 1 (P24942; by similarity); Slc1a2, Excitatory amino acid transporter 2 (P31596; by similarity); Slc1a1, Excitatory amino acid transporter 3 (P51907; by similarity)

Literature: PMID:7521911

These participants make up RHEA:71379: D-aspartate(out) + K(+)(in) + 3 Na(+)(out) + H(+)(out) = D-aspartate(in) + K(+)(out) + 3 Na(+)(in) + H(+)(in)
